# PrpR regulon

Organism: Verminephrobacter eiseniae EF01-2
Source: RegPrecise 3
Regulator type: Transcription factor
Regulation mode: repressor
Size: 2 genes in 1 operons
Method: comparative genomics reconstruction; positions are relative to the first gene's start codon

Regulated operons:
- prpD-prpB. Sites: GCTGTCGACAAT at -118 (score 4.7); TTTGTCGACAAT at -45 (score 5.1). Genes: prpD (Veis_0651): 2-methylcitrate dehydratase (EC 4.2.1.79); prpB (Veis_0650): Methylisocitrate lyase (EC 4.1.3.30).

Biological process: Methylcitrate utilization
Effector: 2-methylcitrate
Regulator family: GntR/Others
Regulator locus tag: Veis_0649
Regulog: PrpR - Comamonadaceae
